(4S)-4-Methyl-3-oxohexanoyl-[acyl-carrier-protein]
KEGG compound C22370
Also called: (4S)-3-Keto-3-methylhexanoyl-[acyl-carrier-protein]

## Properties
- Formula: C7H11O2SR

## Reactions
- (S)-2-Methylbutanoyl-CoA + Malonyl-[acyl-carrier protein] <=> (4S)-4-Methyl-3-oxohexanoyl-[acyl-carrier-protein] + CoA + CO2 (R12734, EC 2.3.1.300)

## Comment
- Generic compound in reaction hierarchy

## Cross-references
- PubChem: 497619730
